Biosynthesis of cadaside A, cadaside B in uncultured bacterium

Organism: uncultured bacterium (NCBI taxon 77133)
Biosynthetic class: NRPS, Type I
Locus: MK060022.1, positions 11462-81357
Annotation: completeness unknown, quality questionable.

Compounds
cadaside A
cadaside B

Genes, in cluster order
cdeA (QBC75013.1; 408 aa, + strand): cytochrome P450. predicted role: biosynthetic, additional; domains p450
cdeB (QBC75014.1; 268 aa, + strand): alpha/beta hydrolase. predicted role: biosynthetic, additional; domains Abhydrolase_6, PF00561
cdeC (QBC75015.1; 282 aa, - strand): ABC transporter permease. predicted role: transport
cdeD (QBC75016.1; 312 aa, - strand): daunorubicin/doxorubicin resistance ABC transporter. predicted role: transport
cdeE (QBC75017.1; 583 aa, + strand): acyl-CoA synthase. predicted role: biosynthetic, additional; domain order CAL_domain
cdeF (QBC75018.1; 567 aa, + strand): acyl-CoA dehydrogenase. predicted role: biosynthetic, additional; domains Acyl-CoA_dh_M, Acyl-CoA_dh_1
cdeG (QBC75019.1; 578 aa, + strand): acyl-CoA dehydrogenase. predicted role: biosynthetic, additional; domains Acyl-CoA_dh_M, Acyl-CoA_dh_1
cdeH (QBC75020.1; 96 aa, + strand): acyl carrier protein. predicted role: biosynthetic, additional; domain order PKS_PP
cdeI (QBC75021.1; 7237 aa, + strand): non-ribosomal peptide synthetase. predicted role: biosynthetic; domain order Condensation_Starter - AMP-binding - PCP - Condensation_DCL - AMP-binding - PCP - Condensation_DCL - AMP-binding - PCP - Epimerization - TIGR01720 - Condensation_DCL - AMP-binding - PCP - Condensation_LCL - AMP-binding - PCP - Condensation_LCL - AMP-binding - PCP - Epimerization - TIGR01720
cdeJ (QBC75022.1; 5708 aa, + strand): non-ribosomal peptide synthetase. predicted role: biosynthetic; domain order NRPS-COM_Nterm - Cglyc - AMP-binding - PCP - Condensation_LCL - AMP-binding - PCP - Condensation_LCL - AMP-binding - PCP - Condensation_LCL - AMP-binding - PCP - Condensation_LCL - AMP-binding - PCP - Epimerization - TIGR01720
cdeK (QBC75023.1; 2784 aa, + strand): non-ribosomal peptide synthetase. predicted role: biosynthetic; domain order NRPS-COM_Nterm - Condensation_DCL - AMP-binding - PCP - Condensation_LCL - AMP-binding - nMT - PCP - Thioesterase
cdeL (QBC75024.1; 73 aa, + strand): MbtH-like protein. predicted role: biosynthetic, additional
cdeM (QBC75025.1; 243 aa, + strand): phosphatase PAP2 family protein
cdeN (QBC75026.1; 313 aa, + strand): alpha-ketoglutarate-dependent taurine dioxygenase. predicted role: biosynthetic, additional; domain order TauD
cdeO (QBC75027.1; 353 aa, - strand): branched-chain amino acid aminotransferase. domain order Aminotran_4
cdeP (QBC75028.1; 128 aa, - strand): ketosteroid isomerase. predicted role: biosynthetic, additional; domains PF07366
cdeQ (QBC75029.1; 231 aa, + strand): phosphatase PAP2 family protein
cdeR (QBC75030.1; 484 aa, + strand): sensor histidine kinase. predicted role: regulatory
cdeS (QBC75031.1; 212 aa, + strand): DNA-binding response regulator. predicted role: regulatory
cdeT (QBC75032.1; 376 aa, + strand): succinate-semialdehyde dehydrogenase. predicted role: biosynthetic, additional; domains Aldedh
cdeU (QBC75033.1; 241 aa, - strand): SDR family NAD(P)-dependent oxidoreductase. predicted role: biosynthetic, additional; domain order PKS_KR

Assembly line
Modules named Unk have no recorded position, so they may be out of order or listed twice.
Module Unk01 on cdeI (NRPS type1): adenylation selecting 3R-aminoisobutyric acid [Structure-based inference [PMID 30735616]]
Module Unk02 on cdeI (NRPS type1): adenylation selecting glycine [Structure-based inference; Sequence-based prediction]
Module Unk03 on cdeI (NRPS type1): adenylation selecting glutamic acid [Structure-based inference [PMID 30735616]]
Module Unk04 on cdeI (NRPS type1): adenylation selecting tyrosine [Structure-based inference; Sequence-based prediction]
Module Unk05 on cdeI (NRPS type1): adenylation selecting threonine [Structure-based inference; Sequence-based prediction]
Module Unk06 on cdeI (NRPS type1): adenylation selecting isoleucine [Structure-based inference; Sequence-based prediction]
Module Unk07 on cdeJ (NRPS type1): adenylation selecting aspartic acid [Structure-based inference; Sequence-based prediction]
Module Unk08 on cdeJ (NRPS type1): adenylation selecting aspartic acid [Structure-based inference; Sequence-based prediction]
Module Unk09 on cdeJ (NRPS type1): adenylation selecting proline [Structure-based inference; Sequence-based prediction]
Module Unk10 on cdeJ (NRPS type1): adenylation selecting glycine [Structure-based inference; Sequence-based prediction]
Module Unk11 on cdeJ (NRPS type1): adenylation selecting glutamic acid [Structure-based inference [PMID 30735616]]
Module Unk12 on cdeK (NRPS type1): adenylation selecting glutamic acid [Structure-based inference [PMID 30735616]]
Module Unk13 on cdeK (NRPS type1): adenylation selecting glycine [Structure-based inference; Sequence-based prediction]

References: PMID 30735616